Candidate Homo sapiens genes, from OCR of the figure and alias matching: SI, NLRP3, TAM, TSLP, NLRP1, NLRP6, NLRC4, AIM2, CXCR2, NDUFA13

Caption: Pro-tumoral functions of the inflammasome pathway. (A) The inflammasome, primarily NLRP3, promotes tumor cell survival, proliferation and invasion through IL-1β. Inflammasome-independent functions of AIM2 have also been demonstrated, in which AIM2 controls mitochondrial dynamics and activate oncogenic ERK activation through reactive oxygen species (ROS). (B) The inflammasome can promote tumorigenesis through induction of a chronic inflammatory states. In the intestine, both IL-18 and IL-1β converge on IL-22 production which drives intestinal epithelial cell hyperproliferation. The chronic inflammatory state is also enacted by IL-17 production which recruits granulocytes to amplify the response. In the liver, hepatic injury is associated with AIM2 inflammasome activation both in Kupffer cells and in macrophages of the ascitic fluid. IL-1β in this case promotes hepatocytes hyper-proliferation. In the skin, germ-line mutations in NLRP1 result in chronic inflammation and tumorigenesis. (C) The inflammasomes can indirectly favor tumor development by suppressing anti-tumor immunity. IL-1β was shown to enhance myeloid-derived suppressor cells (MDSC) recruitment to the tumor site and to promote T cell tolerogenic differentiation.
Paper: Inflammasomes in Cancer Progression and Anti-Tumor Immunity. Sebastian Lillo, et al. Front Cell Dev Biol. 2022;10:839041. PMC9065266, F2
Pathway figure: Inflammasomes in Cancer Progression and Anti-Tumor Immunity
